An enzyme

The enzyme described above: Deleted entry
EC 1.3.1.23
Class: Oxidoreductases > Acting on the CH-CH group of donors > With NAD+ or NADP+ as acceptor

Comment
* Deleted entry: cholestenone beta-reductase. The enzyme is identical to EC 1.3.1.3, Delta4-3-oxosteroid 5beta-reductase

History
* EC 1.3.1.23 created 1972, deleted 2005
